# CSNK2A1 (casein kinase 2 alpha 1) (part 1 of 2)

Organism: Homo sapiens
Source: PhosphoSitePlus kinase-substrate dataset
Notation: residue and position, then seven residues on each side, with modifiable residues in lower case

Substrates (295):
- ABCF1: S140 AALIQDQsEEEEEEE (in vitro); S109 KKLsVPtsDEEDEVP (in vitro)
- COL17A1 (collagen type XVII alpha 1 chain): S544 KIGLHsDsQEELWMF (in vitro); S542 LDKIGLHsDsQEELW (in vitro)
- EIF4G1: S1239 sPLKAALsEEELEKK (in vivo and in vitro)
- WAS: S483 KRSRAIHssDEGEDQ (in vivo and in vitro); S484 RSRAIHssDEGEDQA (in vivo and in vitro)
- NCAPG: S975 tAEADsEsDHEVPEP (in vitro); S973 CQtAEADsEsDHEVP (in vitro)
- BIK: S35 EVLGMtDsEEDLDPM in bcl-2I13 (in vitro); T33 TMEVLGMtDsEEDLD in bcl-2I13 (in vitro)
- TYMS: S124 FLDsLGFsTREEGDL in Thymidylat_synt (in vitro)
- NR1H3: S198 SLPPRASsPPQILPQ (in vivo and in vitro)
- PIK3R1: S608 ENtEDQysLVEDDED (in vitro)
- NOL3: T149 SEAVQSGtPEEPEPE (in vivo)
- AATF: S320 NAGsEEIssEDDELV in AATF-Che1 (in vivo and in vitro); S321 AGsEEIssEDDELVE in AATF-Che1 (in vivo and in vitro); S155 GFsVQsIsDFEkFTK (in vitro); S288 ALKALLRsLVGLQEE in AATF-Che1 (in vitro)
- MAPRE2: S236 SSGSASksDkDLETQ (in vivo and in vitro)
- DEK: S301 QNsSKKEsEsEDssD (in vitro, rat kinase); S244 KKNKEEssDDEDKEs (in vitro, rat kinase); S306 KEsEsEDssDDEPLI (in vitro, rat kinase); S32 MPGPREEsEEEEDED (in vitro, rat kinase); S303 sSKKEsEsEDssDDE (in vitro, rat kinase); S243 EKKNKEEssDDEDKE (in vitro, rat kinase); S251 sDDEDKEsEEEPPKK (in vitro, rat kinase)
- CALM3: S102 kDGNGyIsAAELrHV in EF-hand_7 (in vitro); S82 RkMkDtDsEEEIrEA (in vivo and in vitro); T80 MARkMkDtDsEEEIr (in vivo and in vitro); T118 tNLGEkLtDEEVDEM in EF-hand_7 (in vitro); S82 RkMkDtDsEEEIrEA (in vitro, rat kinase); T80 MARkMkDtDsEEEIr (in vitro, rat kinase); S102 kDGNGyIsAAELrHV in EF-hand_7 (in vitro, rat kinase); T118 tNLGEkLtDEEVDEM in EF-hand_7 (in vitro, rat kinase)
- NR3C2: S111 SMGLYMDsVRDADYS (in vivo and in vitro); S459 FMDGSYFsFMDDkDY (in vivo and in vitro)
- SSRP1: S510 SSSNEGDsDRDEKKR (in vitro); S688 KRRRSEDsEEEELAS (in vitro); S657 KSssRQLsEsFksKE (in vitro)
- NOTCH1: S1900 GGLEtGNsEEEEDAP in Ank_2 (in vivo and in vitro)
- IFI16: S132 GAQkRKKsTKEKAGP (in vitro)
- NPM1: S125 AVEEDAEsEDEEEED (in vitro)
- MECOM (MDS1 and EVI1 complex locus): S1037 IGNsNHGsQsPRNVE (in vivo and in vitro); S726 PLkMEPQsPGEVKKL (in vivo and in vitro)
- RGS19: S24 ADRPPSMsSHDTASP (in vitro)
- CDH1: S850 AsLSsLNsSEsDKDQ in CADH_Y-type_LIR (in vitro); S853 SsLNsSEsDKDQDYD in CADH_Y-type_LIR (in vitro); S847 sEAAsLSsLNsSEsD in CADH_Y-type_LIR (in vitro)
- HTT (huntingtin): S13 kLMkAFEsLksFQQQ (in vivo); S16 kAFEsLksFQQQQQQ (in vivo)
- PAK1: S223 DVAtsPIsPtENNtt (in vivo and in vitro)
- CAST: S655 QDPIDALsGDLDsCP (in vivo)
- SNCA: S129 NEAyEMPsEEGyQDy in Synuclein (in vivo and in vitro); S129 NEAyEMPsEEGyQDy in Synuclein (in vitro, mouse kinase)
- HDAC6 (histone deacetylase 6): S458 EEDNVEEsEEEGPWE (in vivo); S458 EEDNVEEsEEEGPWE (in vitro, mouse kinase)
- EIF5: T207 DDDWGEDttEEAQRR (in vitro); S390 KEAEEEssGGEEEDE in W2 (in vivo and in vitro); T208 DDWGEDttEEAQRRR (in vitro); S389 LKEAEEEssGGEEED in W2 (in vivo and in vitro)
- CHD4: S310 skRKRsssEDDDLDV (in vivo); S308 FGskRKRsssEDDDL (in vivo); S428 WEAKEDNsEGEEILE (in vivo)
- EEF1D: S162 DDIDLFGsDNEEEDk in EF-1_beta_acid (in vivo and in vitro)
- FAF1: S291 DVHMVsDsDGDDFED (in vitro); S289 ITDVHMVsDsDGDDF (in vitro)
- CSNK2A1: Y182 DWGLAEFyHPGQEYN in Pkinase (in vitro)
- SERPINF1: S24 SSCQNPAsPPEEGSP (in vitro); S114 ALYYDLIsSPDIHGT in Serpin (in vitro)
- NRL: S117 PHGYYPGsPEETGAQ (in vitro); S117 PHGYYPGsPEETGAQ (in vivo, mouse kinase)
- GMNN: S184 EEETVEDsLVEDSEI in Geminin (in vitro)
- CASP2: S157 LykkLRLsTDtVEHs (in vivo and in vitro)
- CETN2: T138 kELGENLtDEELQEM in EF-hand_7 (in vitro); S158 RDGDGEVsEQEFLRI in EF-hand_7 (in vitro)
- FOSB: S27 SAESQYLsSVDSFGS (in vivo and in vitro)
- CERS4: S342 QMEKDIRsDVEEsDs (in vivo); S349 sDVEEsDssEEAAAA (in vivo); S350 DVEEsDssEEAAAAQ (in vivo); S347 IRsDVEEsDssEEAA (in vivo)
- MME: S6 __MGKsEsQMDItDI (in vivo and in vitro)
- RAD51: T13 QLEANADtsVEEESF (in vitro)
- MDM2 (MDM2 proto-oncogene): S260 sLDsEDYsLsEEGQE (in vitro); S269 sEEGQELsDEDDEVy (in vitro)
- H2AC17: Y57 YLAAVLEyLTAEILE in Histone (in vivo and in vitro)
- MYH9: S1916 AMNREVssLkNkLRr in Myosin_tail_1 (in vivo); S1943 RKGAGDGsDEEVDGK (in vivo and in vitro)
- AKT2: S131 CGsPsDSsTTEEMEV (in vitro)
- CCNF: S621 GYEGDQEsEGEKEGD (in vivo and in vitro)
- OCLN (occludin): T404 HyEtDyttGGEsCDE (in vivo and in vitro); S408 DyttGGEsCDELEED (in vivo and in vitro); T400 tEQDHyEtDyttGGE (in vivo and in vitro)
- HDAC2: S394 EDAVHEDsGDEDGED (in vivo and in vitro)
- PGRMC1: S181 GEEPtVysDEEEPkD (in vivo)
- L1CAM: S1181 GEyRSLEsDNEEKAF in Bravo_FIGEY (in vitro); T1172 ARPMkDEtFGEyRSL in Bravo_FIGEY (in vitro)
- MEF2A: S289 KGMMPPLsEEEELEL (in vivo)
- MYC: S267 PPTtssDsEEEQEDE in Myc_N (in vitro); S264 EEtPPTtssDsEEEQ in Myc_N (in vitro); S265 EtPPTtssDsEEEQE in Myc_N (in vitro); S362 RKCtsPrssDtEENV (in vitro); S363 KCtsPrssDtEENVk (in vitro)
- TINF2: S396 IGDLVLDsDEEENGQ (in vitro)
- C1R: S206 TEASGYIsSLEYPRS in CUB (in vitro)
- MAX: S2 ______MsDNDDIEV (in vitro); S11 NDDIEVEsDEEQPRF (in vitro)
- BCAM: S598 GEPGLsHsGsEQPEQ (in vitro)
- GPI: S185 GPRVWyVsNIDGTHI in PGI (in vitro)
- LEF1: S61 kSSLVNEsEIIPASN in CTNNB1_binding (in vitro); S42 EkIFAEIsHPEEEGD in CTNNB1_binding (in vitro)
- RELA: S529 GLPNGLLsGDEDFSs (in vivo and in vitro)
- TTI1: S828 DVADGNVsDFDNEEE (in vivo and in vitro)
- EIF3J: S127 LKkLQEEsDLELAkE in eIF3_subunit (in vivo)
- USP7: S18 KAGEQQLsEPEDMEM (in vivo and in vitro)
- GADD45GIP1: S221 PAASGAPss______ (in vitro)
- IGFBP1: S144 NFHLMAPsEEDHSIL (in vivo and in vitro); S126 GsPEsPEstEITEEE (in vivo and in vitro); S194 LAKAQETsGEEIsKF in Thyroglobulin_1 (in vivo and in vitro)
- FNIP1: S946 sDsALGDsEsEDTGH (in vitro); S939 DIPRNEssDsALGDs (in vitro); S938 WDIPRNEssDsALGD (in vitro); S948 sALGDsEsEDTGHDM (in vitro); S941 PRNEssDsALGDsEs (in vitro)
- RPS6KA5: S760 TETRssssESSHSsS (in vitro); S757 stsTETRssssESSH (in vitro); T793 ADSNNPEtLFQFSDS (in vitro); S759 sTETRssssESSHSs (in vitro); S758 tsTETRssssESSHS (in vitro)
- CETN1: T138 NELGENLtDEELQEM in EF-hand_7 (in vitro)
- EXOSC9: S394 APIILsDsEEEEMII (in vivo and in vitro); S392 QDAPIILsDsEEEEM (in vivo and in vitro)
- CEBPD (CCAAT enhancer binding protein delta): S57 PAMYDDEsAIDFSAY (in vivo and in vitro)
- PGK1: S256 NNMEIGTsLFDEEGA in PGK (in vivo and in vitro)
- H2AX: Y57 YLAAVLEyLTAEILE in Histone (in vivo and in vitro)
- PAX3: S205 APQsDEGsDIDsEPD (in vitro)
- PIN4: S19 AGKGGAAsGSDSADK (in vitro)
- HNRNPA1: S199 sQrGrsGsGNFGGGr (in vitro)
- STC2: S288 AQGPSGssEWEDEQS (in vitro)
- MAPK1: S246 HILGILGsPsQEDLN in Pkinase (in vivo and in vitro); S248 LGILGsPsQEDLNCI in Pkinase (in vivo and in vitro)
- BRMS1: S30 MNGEEEEsEEERSGS (in vitro)
- CDK1: S39 MkkIRLEsEEEGVPs in Pkinase (in vivo and in vitro)
- LIG1: S66 KAARVLGsEGEEEDE (in vitro)
- CD274: T285 NsKkQsDtHLEEt__ (in vivo and in vitro); T290 sDtHLEEt_______ (in vivo and in vitro)
- ZC3H8: T32 RIDDEIDtEVEETQE (in vivo)
- MAT1A: S114 LVALEQQsPDIAQCV in S-AdoMet_synt_N (in vivo and in vitro)
- NPHP1: S126 EEsEsEDsEDSGGEE (in vivo and in vitro); S121 PTEEEEEsEsEDsED (in vivo and in vitro); S123 EEEEEsEsEDsEDSG (in vivo and in vitro)
- PIP4K2A: S304 DGEEEGEsDGTHPVG in PIP5K (in vivo and in vitro)
- CAPZA1: S9 ADFDDrVsDEEkVRI (in vivo and in vitro)
- DNAJB2: S247 PASCPLDsDLsEDED (in vitro); S250 CPLDsDLsEDEDLQL (in vivo and in vitro); S264 LAMAySLsEMEAAGK (in vitro)
- RAD1: S280 PDEEVPEsEs_____ (in vitro); S282 EEVPEsEs_______ (in vitro)
- SRPK1: S555 DYLFEPHsGEEYTRD in Pkinase (in vitro); S51 QEEEILGsDDDEQED (in vitro)
- CALU: T73 MYSHDGNtDEPEWVK (in vivo)
- RRAD: S257 QIRLRRDsKEANARR (in vitro); S273 AGTRRREsLGKKAKR (in vitro); S214 LVRSREVsVDEGRAC in Ras (in vitro); S290 GRIVARNsRKMAFRA (in vitro); S299 KMAFRAKsKsCHDLS (in vitro)
- PKD2: S812 FPRsLDDsEEDDDED (in vitro)
- CLIP1: S1364 DDLNNYDsDDQEKQS (in vivo and in vitro)
- RPAP3: S119 HEsLsQEsEsEEdGI (in vivo and in vitro); S116 DstHEsLsQEsEsEE (in vivo and in vitro); S121 sLsQEsEsEEdGIHV (in vivo and in vitro)
- FN1: S2384 VQADREDsRE_____ (in vitro)
- DDIT3: S31 DLQEVLssDENGGTY (in vitro); S30 EDLQEVLssDENGGT (in vitro); S14 PFSFGTLssWELEAW (in vitro); S15 FSFGTLssWELEAWY (in vitro)
- RAD17: S678 IIIEDyEsDGt____ (in vitro)
- SEPTIN2: S218 yHLPDAEsDEDEDFk in Septin (in vivo and in vitro)
- RAD9A: S341 PKsPGPHsEEEDEAE (in vitro); S387 sPVLAEDsEGEG___ (in vitro)
- MRTO4: S235 EsTEEsDsEDDD___ (in vitro); S229 LPEsAsEsTEEsDsE (in vitro); S233 AsEsTEEsDsEDDD_ (in vitro)
- CLOCK: S106 DWKPTFLsNEEFTQL (in vivo and in vitro)
- HSP90AB1: S718 LEGDEDAsRMEEVD_ (in vitro); S226 kEREKEIsDDEAEEE in HSP90 (in vivo and in vitro); S255 PKIEDVGsDEEDDsG in HSP90 (in vivo and in vitro); S226 kEREKEIsDDEAEEE in HSP90 (in vitro, rabbit kinase); S255 PKIEDVGsDEEDDsG in HSP90 (in vitro, rabbit kinase)
- XRCC1: T488 GAEDsGDtEDELRRV (in vivo and in vitro); S421 EAsHsGGsGDEAPKL (in vitro); S418 EEDEAsHsGGsGDEA (in vitro); S416 ssEEDEAsHsGGsGD (in vitro); S408 YLMAGPGsssEEDEA (in vitro); S485 QDNGAEDsGDtEDEL (in vivo and in vitro); S475 IDIEGVQsEGQDNGA (in vitro); S578 GELEDYMsDRVQFVI in BRCT_2 (in vitro); S525 stDENtDsEEHQEPP (in vitro); S410 MAGPGsssEEDEAsH (in vitro); T523 AGstDENtDsEEHQE (in vivo and in vitro); S518 GEDPyAGstDENtDs (in vivo and in vitro); S409 LMAGPGsssEEDEAs (in vitro); T519 EDPyAGstDENtDsE (in vivo and in vitro); Y515 EENGEDPyAGstDEN (in vitro)
- FGA: S542 PMLGEFVsETESRGs (in vitro); S609 KMADEAGsEADHEGt (in vitro)
- CASQ2: S385 DDDDDDNsDEEDNDD (in vitro); S393 DEEDNDDsDDDDDE_ (in vitro)
- SHOX: S106 EKREDVKsEDEDGQT (in vivo and in vitro)
- HES6: S183 GPGDDLCsDLEEAPE (in vitro)
- ECE1: S20 EDLVDsLsEGDAYPN (in vivo and in vitro); S18 DEEDLVDsLsEGDAY (in vivo and in vitro); T9 MStYkRAtLDEEDLV (in vivo)
- ATF1: S47 EsQDSSDsIGssQKA in pKID (in vivo); S36 AQQVSSLsESEEsQD (in vivo and in vitro); S41 SLsESEEsQDSSDsI (in vivo); S50 DSSDsIGssQKAHGI in pKID (in vivo); S51 SSDsIGssQKAHGIL in pKID (in vivo)
- OTUD5: S177 EVGAGyNsEDEyEAA (in vitro)
- PACS1: S278 SPDIDNYsEEEEESF (in vitro)
- CREB3: S46 LPLSEVPsDWEVDDL (in vivo and in vitro)
- FMR1: S500 NSEASNAsETESDHR in FXMRP1_C_core (in vitro)
- SERINC3: S380 ILGDTTTsGAsDEED in Serinc (in vivo and in vitro); S383 DTTTsGAsDEEDGQP in Serinc (in vivo and in vitro)
- PSMD3: S6 __MkQEGsARRRGAD (in vivo)
- MAPK9: S407 STEQtLAsDTDSSLD (in vitro); T404 SSMSTEQtLAsDTDS (in vitro)
- RIGI: S854 HPKPkQFssFEkRAK in RIG-I_C-RD (in vivo and in vitro); T770 DsILRLQtWDEAVFR (in vivo and in vitro); S855 PKPkQFssFEkRAKI in RIG-I_C-RD (in vivo and in vitro)
- RRN3: S170 KEGDVDVsDsDDEDD in RRN3 (in vivo and in vitro); S172 GDVDVsDsDDEDDNL in RRN3 (in vivo and in vitro)
- PPP1R2B: S121 yRIQEQEssGEEDsD in IPP-2 (in vitro); S127 EssGEEDsDLsPEER in IPP-2 (in vitro); S122 RIQEQEssGEEDsDL in IPP-2 (in vitro)
- CTDP1: S942 ssNEDEGsssEADEM in FCP1_C (in vitro); T584 EEEEEEDtDEDDHLI (in vitro); S575 AGESLDQsMEEEEEE (in vitro); S944 NEDEGsssEADEMAK in FCP1_C (in vitro); S740 TkAQRENsPAAFPDR in FCP1_C (in vitro)
- PDIA6: S22 LAVNGLYsSSDDVIE (in vitro); S428 VEDDIDLsDVELDDL (in vitro)
- RNF7: T10 DVEDGEEtCALAsHS (in vivo and in vitro)
- CDC34: S203 APAPDEGsDLFYDDY (in vivo and in vitro); S222 EVEEEADsCFGDDED (in vivo and in vitro); T233 DDEDDsGtEEs____ (in vivo and in vitro); S231 FGDDEDDsGtEEs__ (in vivo and in vitro); S236 DDsGtEEs_______ (in vivo and in vitro)
- SSB: S366 GkktKFAsDDEHDEH (in vivo and in vitro); S366 GkktKFAsDDEHDEH (in vitro, rat kinase)
- RPS6KA4: S324 PFRPQIRsELDVGNF in Pkinase_C (in vitro)
- SNAI1: S92 VAELTsLsDEDsGkG (in vivo and in vitro)
- MUS81: S87 RLQRHRTsGGDHAPD (in vivo and in vitro)
- FUNDC1 (FUN14 domain containing 1): S13 PPPQDyEsDDDsyEV (in vivo and in vitro)
- HCLS1: T16 DVSVsVEtQGDDWDt (in vitro); T23 tQGDDWDtDPDFVND (in vitro)
- MYL12B: T135 tTMGDrFtDEEVDEL in EF-hand_11 (in vitro)
- SLC9A5: S712 EEEEsDssEtEKEDD (in vitro); S702 AVILTVEsEEEEEEs (in vitro); S711 EEEEEsDssEtEKED (in vitro); S709 sEEEEEEsDssEtEK (in vitro); T714 EEsDssEtEKEDDEG (in vitro)
- NCAPH: S570 PGLQAADsDDEDLDD in Cnd2 (in vitro)
- MYF5: S133 NAIRYIEsLQELLRE in HLH (in vitro); S49 HKAELQGsDEDEHVR in Basic (in vitro)
- JUN: S243 PGEtPPLsPIDMEsQ (in vitro); S249 LsPIDMEsQERIkAE (in vivo and in vitro); T231 ALkEEPQtVPEMPGE in Jun (in vivo and in vitro)
- PGR: S81 TQDQQsLsDVEGAys in Prog_receptor (in vivo and in vitro)
- CDC25B: S187 AGsGAAsssGEDkEN in M-inducer_phosp (in vitro); S186 EAGsGAAsssGEDkE in M-inducer_phosp (in vitro)
- EIF4G2: S902 ETAEEEEsEEEAD__ in W2 (in vivo)
- STX1A: S14 ELRTAKDsDDDDDVA (in vivo and in vitro)
- HOXB7: S133 IYPWMRssGTDRKRG (in vitro); T203 NKTAGPGttGQDRAE (in vitro); T204 KTAGPGttGQDRAEA (in vitro); S132 RIYPWMRssGTDRKR (in vitro)
- GCH1: S81 AYSSILSsLGENPQR in GTP_cyclohydroI (in vivo)
- SAT1: S146 FYKRRGAsDLsSEEG (in vitro); S149 RRGAsDLsSEEGWRL (in vitro)
- G6PD: T145 FyLALPPtVyEAVTK (in vivo and in vitro)
- HNRNPC: S260 sEGGADDsAEEGDLL (in vitro)
- NCF1: S348 PGPQsPGsPLEEERQ (in vitro); S283 PSMyLQKsGQDVsQA in NECFESHC (in vitro); S208 KRGWIPAsFLEPLDS (in vitro)
- AMPH: T387 LPWDLWTtSTDLVQP (in vivo and in vitro); T350 PEVKKEEtLLDLDFD (in vivo and in vitro)
- IGF2R: S2484 LVsFHDDsDEDLLHI (in vivo and in vitro); S2409 LHGDDQDsEDEVLtI (in vivo and in vitro)
- NCOR2: S2511 CSQYETLsDsE____ (in vitro)
- MDC1: S218 PFAFNLNsDtDVEEG (in vivo); S402 QAsMVINsDtDDEEE (in vivo); S299 sQPPGEDsDtDVDDD (in vivo); S329 QPFGFIDsDtDAEEE (in vivo); T220 AFNLNsDtDVEEGQQ (in vivo); T378 EsQAGsDtDVEEGKA (in vivo); T404 sMVINsDtDDEEEVs (in vivo); T331 FGFIDsDtDAEEERI (in vivo); T455 ttERDsDtDVEEEEL (in vivo); S453 QtttERDsDtDVEEE (in vivo); T301 PPGEDsDtDVDDDsR (in vivo); S376 LQEsQAGsDtDVEEG (in vivo)
- PER2 (period circadian regulator 2): S696 EMVEDAAsGPEsLDC (in vivo and in vitro); S700 DAAsGPEsLDCLAGP (in vitro)
- PAWR: S231 GRyksttsVsEEDVS (in vivo); S231 GRyksttsVsEEDVS (in vitro, rat kinase)
